Protoheme biosynthesis in Acidobacterium capsulatum (strain ATCC 51196 / DSM 11244 / BCRC 80197 / JCM 7670 / NBRC 15755 / NCIMB 13165 / 161)

Class: Porphyrin-containing compound metabolism

Sub-pathway: protoheme from protoporphyrin-IX
Step 1 of 1: Ferrochelatase, gene hemH (ACP_2433), UniProt C1F1C7, EC 4.98.1.1
  heme b + 2 H(+) = protoporphyrin IX + Fe(2+) [RHEA:22584]
  Location: Cytoplasm
  Evidence for the pathway: by sequence model
